Curated chemical-gene interactions, Comparative Toxicogenomics Database
Organism: Rattus norvegicus

Interactions in context:
- [EGF protein co-treated with the compound] results in increased expression of MYC mRNA (PMID 12632255)

Compound: Glutethimide (MeSH D005984)
